L10_leader regulon
Clostridium hiranonis DSM 13275, RegPrecise 3

Biological process: Ribosome biogenesis
Regulator family: RF00557
Regulog: L10_leader - Clostridiaceae
Regulator type: RNA regulatory element
Size: 2 genes in 1 operons
Method: comparative genomics reconstruction; positions are relative to the first gene's start codon

Regulated operons:
- rplJ-rplL. Element: AAAAAAGAATAGATT... at -169 (score 80.9). Genes: rplJ (CLOHIR_01568): LSU ribosomal protein L10p (P0); rplL (CLOHIR_01569): LSU ribosomal protein L7/L12 (P1/P2).
